MSC1 (SGD:S000004597)
Organism: Saccharomyces cerevisiae S288C
Type: Gene Ontology causal activity model

Annotated activities:
- MSC1 has no recorded molecular function [no data found: GO_REF:0000015]
- MSC1 acts causally upstream of or within protein localization to site of double-strand break (part of double-strand break repair via homologous recombination; primary input RAD52) [mutant phenotype: PMID 39021806]
- MSC1 acts in double-strand break repair [mutant phenotype: PMID 40604292]
- MSC1 acts in reciprocal meiotic recombination [mutant phenotype: PMID 10511544]
Other statements:
- MSC1 (active in nuclear envelope) [direct assay: PMID 39021806]
- MSC1 (located in endoplasmic reticulum) [high throughput direct assay: PMID 26928762]
- MSC1 (located in mitochondrion) [high throughput direct assay: PMID 24769239]
- MSC1 (located in plasma membrane) [high throughput direct assay: PMID 16622836]